Data on one enzyme class from the literature (BRENDA) (part 3 of 3)
Reaction: UDP-alpha-D-xylose + [protein]-L-serine = UDP + [protein]-3-O-(beta-D-xylosyl)-L-serine

Ambrosius, M.; Kleesiek, K.; Goetting, C. The xylosyltransferase I gene polymorphism c.343G-T (p.A115S) is associated with decreased serum glycosaminoglycan levels (2009), Clin. Biochem., 42, 1-4.
Organisms: Homo sapiens
Function: physiological function (the single nucleotide polymorphism c.343G-T in XYLT1 exon 1 correlates with a significantly decreased glycosaminoglycan content in the serum of healthy blood donors. The two XYLT2 variations (c.166G-A in exon 2 and c.1253C-T in exon 6) reveal no changes in the serum glycosaminoglycan amount)
Source tissue: blood

Condac, E.; Dale, G.L.; Bender-Neal, D.; Ferencz, B.; Towner, R.; Hinsdale, M.E. Xylosyltransferase II is a significant contributor of circulating xylosyltransferase levels and platelets constitute an important source of xylosyltransferase in serum (2009), Glycobiology, 19, 829-833.
Organisms: Homo sapiens, Mus musculus
Substrates and products: UDP-D-xylose + QEEEGSGGGQKK -> UDP + QEEEG-(D-xylosyl)SGGGQKK (QEEEGSGGGQKK is a better acceptor substrate than TENEGSGLTNIK) [Mus musculus]; UDP-D-xylose + QEEEGSGGGQKK -> UDP + QEEEG-(D-xylosyl)SGGGQKK (the bikunin nuclear acceptor peptide QEEEGSGGGQKK is not a differential acceptor substrate for the human XylT isoenzymes but is a good acceptor substrate for total XylT activity measurements) [Homo sapiens]; UDP-D-xylose + TENEGSGLTNIK -> UDP + TENEG-(D-xylosyl)SGLTNIK (QEEEGSGGGQKK is a better acceptor substrate than TENEGSGLTNIK) [Mus musculus]; UDP-D-xylose + TENEGSGLTNIK -> UDP + TENEG-(D-xylosyl)SGLTNIK (the 3-A4-amyloid protein precursor protein peptide TENEGSGLTNIK is an acceptor substrate for XylT1) [Homo sapiens]
Activators (+): unactivated platelets harbor significant XylT activity that is released upon activation with thrombin. Diseases affecting platelet activation may alter serum total XylT activity. In vivo liver cells may contribute significant XylT activity to circulating levels [Homo sapiens]
Inhibitors (-): reduced total XylT activity in sera from mice possessing visible tumors as compared to controls [Mus musculus]
KM: 0.01172 mM for QEEEGSGGGQKK (in Xylt2) [Mus musculus]; 0.02048 mM for QEEEGSGGGQKK (in Xylt1) [Mus musculus]; 0.2132 mM for TENEGSGLTNIK (in Xylt1) [Mus musculus]; 0.3905 mM for TENEGSGLTNIK (in Xylt2) [Mus musculus]
Function: physiological function (in Xylt2-/- mice total XylT activity is decreased ca. 99% as compared to Xylt2+/+ mice) [Mus musculus]
Source tissue: blood plasma [Homo sapiens]; blood plasma (XylT levels in plasma are approximately 200% lower than those in serum due in part to XylT released by platelets during blood clotting in vitro. In Xylt2+/+ mice, total serum XylT activity is 42% higher than in plasma. In Xylt2-/- mice, no significant difference between serum and plasma total XylT activity) [Mus musculus]; blood platelet (unactivated platelets harbor significant XylT activity that is released upon activation with thrombin) [Homo sapiens]; blood serum (XylT2 is predominant) [Homo sapiens]; blood serum (XylT2 is predominant. XylT levels in serum are approximately 200% higher than those in plasma due in part to XylT released by platelets during blood clotting in vitro. In Xylt2+/+ mice, total serum XylT activity is 42% higher than in plasma. In Xylt2-/- mice, no significant difference between serum and plasma total XylT activity) [Mus musculus]; Hep-G2 cell [Homo sapiens]; liver (liver is a significant source of circulating XylT2 activity) [Mus musculus]
Cloning: c-Myc/TGFalpha doubly transgenic mice. Modified minigene Xylt2 expression construct producing a protein lacking the 45 N-terminal amino acids including the transmembrane domains. The Xylt1 expression cassette producing a protein that lacks 94 N-terminal amino acids including the transmembrane domain which is predicted as for XylT2. Both Xylt1 and Xylt2 expression cassettes cloned into a modified pcDNA3.1 vector containing a transferrin signal peptide and an HPC4 epitope tag in frame on the N-terminus [Mus musculus]
Application: medicine (serum XylT levels may be an informative biomarker in patients who suffer from diseases affecting platelet and/or liver homeostasis) [Homo sapiens]

Mueller, B.; Prante, C.; Kleesiek, K.; Goetting, C. Identification and characterization of the human xylosyltransferase I gene promoter region (2009), J. Biol. Chem., 284, 30775-30782.
Organisms: Homo sapiens
Activators (+): the c-Jun/activator protein-1 transcription factor is essential for full XYLT1 promoter activity in SW1353 cells
Expression: down-regulated (SW1353 cells treated with curcumin (0.02 mM) and tanshinone IIA (0.1 mM), respectively, for 6 h show significantly reduced XT-I mRNA expression to 41.8% and 13.8%, respectively. SW1353 cells treated with different concentrations (10 nM to 0.001 mM) of mithramycin A for 24 h show a highly significant decrease of XT-I mRNA levels compared with nontreated cells. mRNA level of both specificity protein 1 and specificity protein 3 is significantly reduced to less than 30% compared with controls treated with a scrambled siRNA for a total of 96 h after transfection. The siRNA-mediated knockdown of specificity protein 1 has no detectable effect on the XT-I mRNA levels, whereas the knockdown of specificity protein 3 leads to a highly significant reduction to ca. 40% compared with controls. Decrease of 51% in the enzyme xylosyltransferase activity in the cell culture supernatant of specificity protein 3 siRNA-transfected cells compared with controls 96 h after transfection); up-regulated (members of the activator protein 1 and specificity protein 1 family of transcription factors are necessary for the transcriptional regulation of the XYLT1 gene. Transcription factors of the specificity protein 1 family, especially specificity protein 3, are very likely involved in the regulation of the XT-I mRNA expression. A 531-bp core promoter element is able to drive the transcription on a basal level. A binding site for transcription factors of the activator protein 1 family, which is essential for full promoter activity is located 730 bp 5' of the translation initiation site. A promoter element containing this binding site is able to drive the transcription to about 79fold above control in SW1353 chondrosarcoma cells)
Cloning: 5' and 3' deletion constructs expressed in SW1353 cells
Application: medicine (ways of modulating the XYLT1 gene expression, especially in the development of therapeutic strategies for the treatment of fibrotic remodeling processes or cartilage repair)

Venkatesan, N.; Barre, L.; Bourhim, M.; Magdalou, J.; Mainard, D.; Netter, P.; Fournel-Gigleux, S.; Ouzzine, M. Xylosyltransferase-I regulates glycosaminoglycan synthesis during the pathogenic process of human osteoarthritis (2012), PLoS ONE, 7, e34020.
Organisms: Homo sapiens
Function: physiological function the role of XT-I in osteoarthritis disease is examined. XT-I regulates glycosaminoglycan synthesis in human cartilage during early onset and late stage of osteoarthritis disease. Expression of XT-I gene is regulated by IL-1beta and by TGF-beta1. Forced expression of this enzyme by gene transfer in late stage osteoarthritis cartilage enhances glycosaminoglycan synthesis and stimulates cartilage repair
Expression: XT-I gene expression is down-regulated by IL-1beta (down-regulated); XT-I gene expression is up-regulated by TGF-beta1 (up-regulated)
Source tissue: cartilage

Takeuchi, H.; Fernandez-Valdivia, R.C.; Caswell, D.S.; Nita-Lazar, A.; Rana, N.A.; Garner, T.P.; Weldeghiorghis, T.K.; Macnaughtan, M.A.; Jafar-Nejad, H.; Haltiwanger, R.S. Rumi functions as both a protein O-glucosyltransferase and a protein O-xylosyltransferase (2011), Proc. Natl. Acad. Sci. USA, 108, 16600-16605.
Organisms: Homo sapiens, Mus musculus
Substrates and products: UDP-alpha-D-xylose + [protein]-L-serine -> UDP + [protein]-3-O-(beta-D-xylosyl)-L-serine (Rumi transfers D-xylose or D-glucose to serine 52 in the O-glucose consensus sequence (50CASSPC55) of factor VII EGF repeat. The second serine (S53) facilitates transfer of Xyl, but not glucose, to the EGF repeat by Rumi. EGF16 of mouse Notch2, which has a diserine motif in the consensus sequence (587CYSSPC592), is also modified with either O-Xyl or O-glucose glycans in cells) [Mus musculus, Homo sapiens]
Expression: down-regulated (XT-I gene expression is down-regulated by IL-1beta) [Mus musculus, Homo sapiens]; up-regulated (XT-I gene expression is up-regulated by TGF-beta1) [Mus musculus, Homo sapiens]
pH optimum: 7 (assay at) [Mus musculus, Homo sapiens]
Temperature optimum: 37 °C (assay at) [Mus musculus, Homo sapiens]

Takeuchi, H.; Haltiwanger, R.S. Enzymatic analysis of the protein O-glycosyltransferase, Rumi, acting toward epidermal growth factor-like (EGF) repeats (2013), Methods Mol. Biol., 1022, 119-128.
Organisms: Drosophila melanogaster
Natural substrates and products: the enzyme is also able to use UDP-glucose as donor substrate; UDP-D-xylose + epidermal growth factor-like protein -> UDP + epidermal growth factor-like protein with beta-D-xylosylserine
Localisation: endoplasmic reticulum

Haltom, A.R.; Lee, T.V.; Harvey, B.M.; Leonardi, J.; Chen, Y.J.; Hong, Y.; Haltiwanger, R.S.; Jafar-Nejad, H. The protein O-glucosyltransferase Rumi modifies eyes shut to promote rhabdomere separation in Drosophila (2014), PLoS Genet., 10, e1004795.
Organisms: Drosophila melanogaster
Function: physiological function (the enzyme modifies Eyes shut to promote rhabdomere separation in Drosophila)

de la Morena-Barrio, M.; Buil, A.; Anton, A.; Martinez-Martinez, I.; Minano, A.; Gutierrez-Gallego, R.; Navarro-Fernandez, J.; Aguila, S.; Souto, J.; Vicente, V.; Soria, J.; Corral, J. Identification of antithrombin-modulating genes. Role of LARGE, a gene encoding a bifunctional glycosyltransferase, in the secretion of proteins? (2013), PLoS ONE, 8, e64998.
Organisms: Homo sapiens
Function: malfunction (LARGE gene silencing in Hep-G2 and HEK-EBNA cells does not affect SERPINC1 mRNA levels but significantly reduces the secretion of antithrombin with moderate intracellular retention); physiological function (LARGE is a modifier of plasma antithrombin)
Source tissue: HEK-293-EBNA cell; Hep-G2 cell

Enzyme: EC 2.4.2.26: protein xylosyltransferase.
Ambrosius 2009, Names used: XT-I; XT-II; xylosyltransferase; xylosyltransferase I; XYLT1; XYLT2
Condac 2009, Names used: xylosyltransferase I [Mus musculus, Homo sapiens]; xylosyltransferase II [Mus musculus, Homo sapiens]; XYLT1 [Mus musculus, Homo sapiens]; XYLT2 [Mus musculus, Homo sapiens]
Mueller 2009, Names used: xylosyltransferase I; XYLT1
Venkatesan 2012, Protein: XYLT1 (Q86Y38)
Venkatesan 2012, Names used: XT-I; xylosyltransferase-I
Takeuchi 2011, Names used: Rumi (in addition to protein O-glucosyltransferase activity, both human and mouse Rumi also show protein O-xylosyltransferase activity) [Mus musculus, Homo sapiens]
Takeuchi 2013, Names used: Rumi
Haltom 2014, Names used: Rumi
de la Morena-Barrio 2013, Names used: LARGE